cldnj (ZFIN:ZDB-GENE-010328-10)
GO-CAM causal activity model. Organism: Danio rerio.

Annotated activities:
- cldnj acts causally upstream of or within lifelong otolith mineralization [PMID 15925497]